Enzyme: linoleate 11-lipoxygenase
EC 1.13.11.45
Class: Oxidoreductases > Acting on single donors with incorporation of molecular oxygen (oxygenases) > With incorporation of two atoms of oxygen
Systematic name: linoleate:oxygen 11S-oxidoreductase
Also called: linoleate dioxygenase; manganese lipoxygenase

Reaction:
* linoleate + O2 = (9Z,12Z)-(11S)-11-hydroperoxyoctadeca-9,12-dienoate

Reactions in KEGG:
* Linoleate + Oxygen <=> (9Z,12Z)-(11S)-11-Hydroperoxyoctadeca-9,12-dienoic acid (R05718)

Substrates:
* linoleate; O2

Products:
* (9Z,12Z)-(11S)-11-hydroperoxyoctadeca-9,12-dienoate

Pathways:
* Linoleic acid metabolism (map00591)

Comment:
* The product (9Z,12Z)-(11S)-11-hydroperoxyoctadeca-9,12-dienoate, is converted, more slowly, into (9Z,11E)-(13R)-13-hydroperoxyoctadeca-9,11-dienoate. The enzyme from the fungus Gaeumannomyces graminis requires Mn2+. It also acts on alpha-linolenate, whereas gamma-linolenate is a poor substrate. Oleate and arachidonate are not substrates.

Orthologs:
* linoleate 11-lipoxygenase (K21794)

History:
* EC 1.13.11.45 created 2000

References:
* Hamberg M et al. Manganese lipoxygenase. Discovery of a bis-allylic hydroperoxide as product and intermediate in a lipoxygenase reaction. J Biol Chem 273:13080-8 (1998) PMID:9582346
* Oliw EH et al. Analysis of novel hydroperoxides and other metabolites of oleic, linoleic, and linolenic acids by liquid chromatography-mass spectrometry with ion trap MSn. Lipids 33:843-52 (1998) PMID:9778131
* Su C and Oliw EH. Manganese lipoxygenase. Purification and characterization. J Biol Chem 273:13072-9 (1998) PMID:9582345
